MNXR94752: 2-Acyl-sn-glycero-3-phosphoethanolamine (n-C14:1) transporter via facilitated diffusion (periplasm)

Reaction: 2-Acyl-sn-glycero-3-phosphoethanolamine (n-C14:1) [side 1] = 2-Acyl-sn-glycero-3-phosphoethanolamine (n-C14:1) [side 2]
Mass and charge balanced. Transport between compartments.

The same reaction in each source database:
- BiGG 2AGPE141tipp (2-Acyl-sn-glycero-3-phosphoethanolamine (n-C14:1) transporter via facilitated diffusion (periplasm)): 2-Acyl-sn-glycero-3-phosphoethanolamine (n-C14:1) [cytosol] = 2-Acyl-sn-glycero-3-phosphoethanolamine (n-C14:1) [periplasm]
